Source: MetaCyc pathway diagram

Processes:
1. pyruvate + ATP + hydrogencarbonate => H+ + ADP + oxaloacetate + phosphate
   catalysed by: PCB [mitochondrion]; pyruvate carboxylase (PycA, PycB) (needs or is activated by Mg2+, biotin) (inhibited by ADP, 2-oxoglutarate); Pyc; Pyc (needs or is activated by Co2+, Mg2+, acetyl-CoA, biotin, Mn2+) (inhibited by asp); pyruvate carboxylase (PicB, PicA)
2. NAD+ + (S)-malate <=> NADH + oxaloacetate + H+
   catalysed by: malate dehydrogenase; Mdh; malate dehydrogenase (NAD); cytosolic malate dehydrogenase; malate dehydrogenase [mitochondrion]; malate dehydrogenase (NAD) [chloroplast]; mitochondrial malate dehydrogenase [mitochondrial matrix]
3. GTP + oxaloacetate => CO2 + phosphoenolpyruvate + GDP
   catalysed by: phosphoenolpyruvate carboxykinase [GTP], mitochondrial [mitochondrion]; phosphoenolpyruvate carboxykinase, cytosolic [GTP]
4. H2O + phosphoenolpyruvate <=> 2-phospho-D-glycerate
   catalysed by: MSE; Eno; Eno (needs or is activated by Mg2+, Mn2+) (inhibited by citrate, D-threo-isocitrate); cytosolic enolase (needs or is activated by Mg2+) (inhibited by Ni2+, 2-phosphoglycolate, Ca2+, diphosphate, fluoride); LOS2 [cytoplasm]; Eno (needs or is activated by Mg2+) (inhibited by fluoride, phosphate); enolase; MBP-1; Eno (needs or is activated by Mg2+) (inhibited by acidulated phosphate fluoride, fluoride); NSE; Hev b9; Eno (needs or is activated by Mg2+) (inhibited by fluoride); plastidic enolase [chloroplast] (needs or is activated by Mg2+ [chloroplast]) (inhibited by diphosphate [chloroplast], Ni2+ [chloroplast], Ca2+ [chloroplast], fluoride [chloroplast], 2-phosphoglycolate [chloroplast])
5. 2-phospho-D-glycerate <=> 3-phospho-D-glycerate
   catalysed by: PGAM (needs or is activated by 2,3-diphospho-D-glycerate) (inhibited by 2-phospho-D-glycerate); 2,3-bisphosphoglycerate-dependent phosphoglycerate mutase; YKL152C; GpmA (needs or is activated by 2,3-diphospho-D-glycerate) (inhibited by phosphate, vanadate, K+); PGAM-M; BPGM; PGAM-B; ApgM
6. 3-phospho-D-glycerate + ATP <=> ADP + 13-DPG
   catalysed by: Pgk; PRP 2; phosphoglycerate kinase 2; cytosolic 3-phosphoglycerate kinase (inhibited by ATP); phosphoglycerate kinase; plastidic 3-phosphoglycerate kinase [chloroplast] (inhibited by ATP [chloroplast])
7. NADH + H+ + 13-DPG <=> D-glyceraldehyde 3-phosphate + NAD+ + phosphate
   catalysed by: Gap; NAD-dependent glyceraldehyde-3-phosphate dehydrogenase [chloroplast]; GapC (inhibited by phosphoenolpyruvate, NADH, β-D-fructose 1,6-bisphosphate, AMP, cyclic-AMP, ADP, ATP); glyceraldehyde-3-phosphate dehydrogenase; GapA (needs or is activated by arsenate) (inhibited by iodoacetate); GAPDH; GapA; GAPDH (inhibited by 2,3-diphospho-D-glycerate, NADH); testis-specific glyceraldehyde-3-phosphate dehydrogenase; glyceraldehyde 3-phosphate dehydrogenase; glyceraldehyde 3-phosphate dehydrogenase (inhibited by Hg2+, Cu2+, iodoacetamide, p-chloromercuribenzoate); Gap (inhibited by D-glyceraldehyde 3-phosphate, L-glyceraldehyde 3-phosphate, arsenate)
8. D-glyceraldehyde 3-phosphate <=> DHAP
   catalysed by: Pgk; TpiA; cpTPI [chloroplast] (inhibited by arsenate [chloroplast], 2-phospho-D-glycerate [chloroplast], p-hydroxymercuribenzoate [chloroplast], iodoacetate [chloroplast], copper sulfate [chloroplast]); At3g55440 (inhibited by GSSG); TpiA (inhibited by 2-phosphoglycolate); cTPI (inhibited by copper sulfate, 2-phosphoglycolate, arsenate, iodoacetate, p-hydroxymercuribenzoate); TIM; cytosolic triose phosphate isomerase (inhibited by phosphoenolpyruvate, 2-phospho-D-glycerate, 2,3-diphospho-D-glycerate, 3-phospho-D-glycerate, 2-phosphoglycolate, β-D-glucose 6-phosphate, chloroacetol-phosphate, α-D-glucopyranose 1-phosphate, β-D-fructose 1,6-bisphosphate, ATP, F6P, citrate, succinate)
9. D-glyceraldehyde 3-phosphate + DHAP <=> β-D-fructose 1,6-bisphosphate
   catalysed by: chloroplastic fructose-bisphosphate aldolase [chloroplast]; fructose-bisphosphate aldolase A; fructose-1,6-biphosphate aldolase; fructose-1,6-phosphate aldolase (inhibited by DHAP); Fba (needs or is activated by citrate); fructose-bisphosphate aldolase B; fructose-bisphosphate aldolase; FbaB (needs or is activated by citrate) (inhibited by borohydride); cytosolic fructose-bisphosphate aldolase; cytosolic fructose-1,6-biphosphate aldolase (needs or is activated by D-ribose 5-phosphate) (inhibited by D-gluconate 6-phosphate, L-dehydro-ascorbate, phosphoenolpyruvate); cytosolic fructose-1,6-bisphosphate aldolase (inhibited by AMP, D-ribose 5-phosphate, ATP, ADP); FbaA; D-fructose 1,6-bisphosphate aldolase; FbaB; FbaA (needs or is activated by ammonium, Zn2+, K+) (inhibited by EDTA, Ni2+); 6-deoxy-5-ketofructose 1-phosphate synthase; fructose-bisphosphate aldolase C; Fba; Fba (inhibited by EDTA)
10. β-D-fructose 1,6-bisphosphate + H2O => phosphate + F6P
   catalysed by: YbhA; FBPase [chloroplast stroma]; Fbp (needs or is activated by citrate, Mg2+, sulfate, phosphoenolpyruvate) (inhibited by β-D-glucose 6-phosphate, phosphoenolpyruvate, β-D-fructose 2,6-bisphosphate, AMP); fructose-1,6-bisphosphatase [cytoplasm]; PhoA; Fbp; YggF (needs or is activated by Mn2+, L-dithiothreitol) (inhibited by phosphate, ATP, Li+, potassium chloride); GlpX (needs or is activated by Mn2+, phosphoenolpyruvate) (inhibited by phosphate, Li+, ADP); D-fructose 1,6-bisphosphatase class 2/sedoheptulose 1,7-bisphosphatase (inhibited by AMP); fructose-1,6-bisphosphatase 1; fructose-1,6-bisphosphatase 2
11. F6P <=> D-glucopyranose 6-phosphate
   catalysed by: Pgi (inhibited by phosphoenolpyruvate, D-gluconate 6-phosphate); FruI; Pgi; Pgi (inhibited by D-gluconate 6-phosphate); PHI [amyloplast] (inhibited by D-ribose 5-phosphate [amyloplast], Hg2+ [amyloplast], Cd2+ [amyloplast], Zn2+ [amyloplast], D-ribulose 5-phosphate [amyloplast], Ni2+ [amyloplast], Sr2+ [amyloplast], D-gluconate 6-phosphate [amyloplast]); plastidic phosphoglucose isomerase [plastid]; cytosolic glucose-6-phosphate isomerase [cytoplasm]; glucose-6-phosphate isomerase; PgiA (inhibited by α-D-mannopyranose 6-phosphate, β-D-fructofuranose 1-phosphate, β-D-fructose 1,6-bisphosphate); SA-36
12. H2O + D-glucopyranose 6-phosphate => phosphate + D-glucopyranose
   catalysed by: G6Pase [endoplasmic reticulum lumen]; PhoA; glucose-6-phosphatase 2; glucose-6-phosphatase 3

This is the pathway gluconeogenesis III

Identifier: PWY66-399
